CHL1: pathway-derived functional interactions
Reactome functional interaction network. Organism: Homo sapiens.

- CHL1 is functionally linked, without direction, to [same complex, shared input] ANK1, CNTN6, HSPA8, ITGA1, ITGA10, ITGA2, ITGB1, NRP1.